SNORD93 (Homo sapiens): relations recorded in Comparative Toxicogenomics Database

SNORD93 is affected by S-(1,2-dichlorovinyl)-L-cysteine [PMID 35811015]; benzo[a]pyrene [PMID 27901495, 32234424]; cisplatin [PMID 27594783]; lipopolysaccharide [PMID 35811015]; sodium fluoride [PMID 26339601].